MNXR152666: (3R)-3-Hydroxypalmitoyl-[acyl-carrier-protein]:NADP+ oxidoreductase

Reaction: NADP(+) + (3R)-3-Hydroxypalmitoyl-[acyl-carrier protein] = 3-oxohexadecanoyl-acp + NADPH
Not balanced or not checked.
Compounds:
- NADP(+) (MNXM5; chebi:58349), C21H25N7O17P3, charge -3, SMILES NC(=O)C1=CC=C[N+]([C@@H]2O[C@H](COP(=O)([O-])OP(=O)([O-])OC[C@H]3O[C@@H](N4C=NC5=C4N=CN=C5N)[C@H](OP(=O)([O-])[O-])[C@@H]3O)[C@@H](O)[C@H]2O)=C1
- (3R)-3-Hydroxypalmitoyl-[acyl-carrier protein] (MNXM733097; keggC:C04633), C16H31O2S*, charge 0, SMILES [*]SC(=O)C[C@H](O)CCCCCCCCCCCCC
- 3-oxohexadecanoyl-acp (MNXM728603; seedM:cpd11485)
- NADPH (MNXM738702; chebi:57783), C21H26N7O17P3, charge -4, SMILES NC(=O)C1=CN([C@@H]2O[C@H](COP(=O)([O-])OP(=O)([O-])OC[C@H]3O[C@@H](N4C=NC5=C4N=CN=C5N)[C@H](OP(=O)([O-])[O-])[C@@H]3O)[C@@H](O)[C@H]2O)C=CC1
EC numbers: 1.1.1.100 (3-oxoacyl-[acyl-carrier-protein] reductase); 2.3.1.85 (fatty-acid synthase system); 2.3.1.86 (fatty-acyl-CoA synthase system)

The same reaction in each source database:
- ModelSEED rxn05336 ((3R)-3-Hydroxypalmitoyl-[acyl-carrier-protein]:NADP+ oxidoreductase; 3-oxoacyl-[acyl-carrier protein] reductase, 3-ketoacyl-acyl carrier protein reductase; 3-oxoacyl-[acyl-carrier-protein] reductase (n-C16:0); 3oxoacyl-acp reductase (c16:0); R04543): NADP + 2 H+ + R-3-hydroxypalmitoyl-acyl-carrierprotein- = NADPH + 3-oxohexadecanoyl-acp
- ModelSEED rxn31257 (3-oxoacyl-[acyl-carrier protein] reductase, chloroplast / 3-ketoacyl-acyl carrier protein reductase; (3R)-3-Hydroxypalmitoyl-[acyl-carrier-protein]:NADP+ oxidoreductase; 3-oxoacyl-[acyl-carrier protein] reductase, 3-ketoacyl-acyl carrier protein reductase; 3-oxoacyl-[acyl-carrier-protein] reductase (n-C16:0); 3oxoacyl-acp reductase (c16:0); R_R04543_p): NADP + 2 H+ + R-3-hydroxypalmitoyl-acyl-carrierprotein- = NADPH + 3-oxohexadecanoyl-acp
